Reaction class: C1a-C1b:*-O1a:C1y-C1y
KEGG reaction class RC03228 (atom-type changes at the reaction centre, the different atoms and the matched atoms)

Substrate-product pairs
  Mycinamicin VII / Mycinamicin VIII
  Cyclooctat-9-ene-5,7-diol / Cyclooctatin
  24-Methylenelophenol / 4alpha-(Hydroxymethyl)ergosta-7,24(24(1))-dien-3beta-ol
  5-O-beta-D-Mycaminosyltylonolide / 20-Oxo-5-O-beta-mycaminosyltylactone

Reactions
  Mycinamicin VIII + NADPH + Oxygen + H+ <=> Mycinamicin VII + NADP+ + H2O (R10875)
  Cyclooctat-9-ene-5,7-diol + Reduced acceptor + Oxygen <=> Cyclooctatin + Acceptor + H2O (R12178)
  24-Methylenelophenol + 2 Ferrocytochrome b5 + Oxygen + 2 H+ <=> 4alpha-(Hydroxymethyl)ergosta-7,24(24(1))-dien-3beta-ol + 2 Ferricytochrome b5 + H2O (R12372)
  20-Oxo-5-O-beta-mycaminosyltylactone + 2 Reduced ferredoxin + 2 H+ + Oxygen <=> 5-O-beta-D-Mycaminosyltylonolide + 2 Oxidized ferredoxin + H2O (R10656)

Pathways
  Biosynthesis of 12-, 14- and 16-membered macrolides (rn00522)
  Biosynthesis of various other secondary metabolites (rn00997)
  Metabolic pathways (rn01100)
  Biosynthesis of secondary metabolites (rn01110)

Orthologs
  20-oxo-5-O-mycaminosyltylactone 23-monooxygenase [EC:1.14.15.34] (K15991)
  cyclooctatin synthase [EC:1.14.99.62] (K22998)
  mycinamicin VIII C21 methyl hydroxylase [EC:1.14.-.-] (K24292)
  ferredoxin (K24530)
